Text mining of the figure suggests these Homo sapiens genes: KDSR, CERS6, CERS2, CERS3, CERS1, CERS4, CERS5, DES
Text mining of the figure suggests these Mus musculus genes: oh, Spt, Kdsr, Cers6, Cers2, Cers3, Cers1, Cers4, Cers5, Des

Caption: Schematic of de novo ceramide synthesis. Palmitate and serine are the preferred substrates for de novo ceramide synthesis, which undergo a condensation reaction in the first of four pathway steps. Next, 3-keto-sphinganine is quickly converted to sphinganine, which is n-acylated by 6 CERS enzymes to produce dihydroceramide. Lastly, DES 1 and 2 introduce a double bond at the delta 4 position of the sphingoid backbone to form ceramide. Abbreviations: CERS, (dihydro) ceramide synthase; DES, dihydroceramide desaturase; KDSR, 3-keto-sphinganine reductase; SPT, serine palmitoyltransferase.
Paper: Characterizing a Common CERS2 Polymorphism in a Mouse Model of Metabolic Disease and in Subjects from the Utah CAD Study. Rebekah J Nicholson, et al. J Clin Endocrinol Metab. 2021 Aug;106(8):e3098-e3109. PMC8277214, F1
Pathway figure: Characterizing a Common CERS2 Polymorphism in a Mouse Model of Metabolic Disease and in Subjects from the Utah CAD Study
